Valine, leucine and isoleucine degradation in Pseudomonas putida
Subsystem of Nogales2020 - Genome-scale metabolic network of Pseudomonas putida (iJN1462) (BioModels BIOMD0000001093), a genome-scale metabolic model of Pseudomonas putida. It holds 15 reactions and 13 genes.
The model assigns no subsystems; reactions are grouped by the KEGG pathway of their KEGG reaction, so a group may be only a fragment of its pathway.

- Trans-2-Methylbut-2-enoyl-CoA + H2O → (S)-3-Hydroxy-2-methylbutyryl-CoA in the cytosol. 2 Methylprop 2 enoyl CoA  2 Methylbut 2 enoyl CoA (EC 4.2.1.17), no gene assigned.
- (S)-3-Hydroxy-2-methylbutyryl-CoA + NAD+ ⇌ 2-Methyl-3-acetoacetyl-CoA + H+ + NADH in the cytosol. 3 hydroxyacyl CoA dehydrogenase  2 Methylacetoacetyl CoA (EC 1.1.1.35, 1.1.1.178), no gene assigned.
- 2-Methyl-3-acetoacetyl-CoA + CoA → Acetyl-CoA + Propanoyl-CoA in the cytosol. 2-Methylacetyl-CoA thiolase (EC 2.3.1.9, 2.3.1.16), no gene assigned.
- 2 Acetyl-CoA ⇌ Acetoacetyl-CoA + CoA in the cytosol. Acetyl-CoA C-acetyltransferase (EC 2.3.1.9), encoded by fadA or yqeF or bktB.
- Acetoacetyl-CoA + CoA → 2 Acetyl-CoA in the cytosol. 3-ketoacyl-CoA thiolase (EC 2.3.1.9), encoded by pcaF-II or PP_2215.
- 2-Oxoglutarate + L-Isoleucine ⇌ (S)-3-Methyl-2-oxopentanoate + L-Glutamate in the cytosol. Isoleucine transaminase (EC 2.6.1.42), encoded by ilvE.
- 2-Oxoglutarate + L-Leucine ⇌ 4-Methyl-2-oxopentanoate + L-Glutamate in the cytosol. Leucine transaminase (EC 2.6.1.42, 2.6.1.6, 2.6.1.67), encoded by ilvE.
- H2O + L-Leucine + NAD+ ⇌ 4-Methyl-2-oxopentanoate + H+ + NADH + Ammonium in the cytosol. L leucine dehydrogenase (EC 1.4.1.9), encoded by ldh.
- 2-Oxoglutarate + L-Valine ⇌ 3-Methyl-2-oxobutanoate + L-Glutamate in the cytosol. Valine transaminase (EC 2.6.1.42, 2.6.1.6), encoded by ilvE.
- H2O + NAD+ + L-Valine ⇌ 3-Methyl-2-oxobutanoate + H+ + NADH + Ammonium in the cytosol. Valine dehydrogenase (EC 1.4.1.23, 1.4.1.9), encoded by ldh.
- FAD + Isovaleryl-CoA → 3-Methylbut-2-enoyl-CoA + FADH2 in the cytosol. 3-Methylbutanoyl-CoA:(acceptor) 2,3-oxidoreductase (EC 1.3.99.10, 1.3.8.7, 1.3.8.4), encoded by ivd.
- 3-Methylbut-2-enoyl-CoA + ATP + Bicarbonate → 3-Methylglutaconyl-CoA + ADP + H+ + Phosphate in the cytosol. Methylcrotonoyl-CoA carboxylase (EC 6.4.1.4), encoded by mccB and mccA.
- CoA + (S)-Methylmalonate semialdehyde + NAD+ → CO2 + NADH + Propanoyl-CoA in the cytosol. (S)-Methylmalonate semialdehyde:NAD+ oxidoreductase (CoA-propanoylating) (EC 1.2.1.27), encoded by mmsA-II.
- Acetoacetate + Succinyl-CoA → Acetoacetyl-CoA + Succinate in the cytosol. 3-oxoacid CoA-transferase (Succinyl-CoA: acetoacetate) (EC 2.8.3.5), encoded by atoA and atoB.
- 2-Methylprop-2-enoyl-CoA + H2O → (S)-3-Hydroxyisobutyryl-CoA in the cytosol. 3-hydroxyacyl-CoA dehydratase (3-hydroxyisobutyryl-CoA) (mitochondria) (EC 4.2.1.17), no gene assigned.